Ortholog: benzoylsuccinyl-CoA thiolase BbsB subunit
KEGG ortholog K07550
Symbol: bbsB
EC: 2.3.1.310

Reactions catalysed:
- (S)-2-Benzoylsuccinyl-CoA + CoA <=> Benzoyl-CoA + Succinyl-CoA (R05587)

Pathways:
- Toluene degradation (map00623)
- Metabolic pathways (map01100)
- Microbial metabolism in diverse environments (map01120)
- Degradation of aromatic compounds (map01220)

Modules:
- Toluene degradation, anaerobic, toluene => benzoyl-CoA (M00418)

Functional classification:
- Enzymes > 2. Transferases > 2.3  Acyltransferases > 2.3.1  Transferring groups other than aminoacyl groups > 2.3.1.310  benzoylsuccinyl-CoA thiolase

References:
- Leuthner B and Heider J. Anaerobic toluene catabolism of Thauera aromatica: the bbs operon codes for enzymes of beta oxidation of the intermediate benzylsuccinate. J Bacteriol 182:272-7 (2000) doi:10.1128/JB.182.2.272-277.2000
